CHS-catalyzed synthesis of unnatural polyphenols from cinnamoyl-SNAc starter substrates with a) malonyl-CoA and b) methylmalonyl-CoA as extender units
Unnatural Polyketide Analogues Selectively Target the HER Signaling Pathway in Human Breast Cancer Cells. Seok Joon Kwon, et al. Chembiochem. ;11(4):573-580. PMC3094853, S1

CHS-catalyzed synthesis of unnatural polyphenols from cinnamoyl-SNAc starter substrates with a) malonyl-CoA and b) methylmalonyl-CoA as extender units. Isolated yields of compounds 2–6 ranged from 5–17 %.

Text mining of the figure suggests these Homo sapiens genes: IH, RRH, IK
